EC 2.3.3.20: acyl-CoA:acyl-CoA alkyltransferase

Class: Transferases (EC 2.-.-.-) > Acyltransferases (EC 2.3.-.-) > Acyl groups converted into alkyl groups on transfer (EC 2.3.3.-)
Reaction catalysed:
- a 1,2-saturated acyl-CoA + an acyl-CoA + H2O = an (R)-2-alkyl-3-oxoalkanoate + 2 CoA + H(+)
Rhea reactions: a 1,2-saturated acyl-CoA + an acyl-CoA + H2O = an (R)-2-alkyl-3-oxoalkanoate + 2 CoA + H(+) (RHEA:55980)
Comments:
- The enzyme, found in certain bacterial species, catalyzes a head-to-head non-decarboxylative Claisen condensation of two acyl-CoA molecules, resulting in formation of a 2-alkyl-3-oxoalkanoic acid.
- It is part of a pathway for the production of olefins.

Swiss-Prot proteins (2 in 2 organisms):
- Shewanella oneidensis (strain ATCC 700550 / JCM 31522 / CIP 106686 / LMG 19005 / NCIMB 14063 / MR-1): oleA (Q8EG66)
- Xanthomonas campestris pv. campestris (strain ATCC 33913 / DSM 3586 / NCPPB 528 / LMG 568 / P 25): oleA (Q8PDX2)
